Organism: Homo sapiens
Source: UbiBrowser, known E3 ligase substrates

Substrates (3):
- SOCS1 (suppressor of cytokine signaling 1): PMID 17898043
- GHR (growth hormone receptor): PMID 21980433
- SOCS3 (suppressor of cytokine signaling 3): PMID 22199232

E3 family: Other
E3 ubiquitin ligase: SOCS2 (suppressor of cytokine signaling 2)
